TPP regulon
Mycobacterium sp. JLS, RegPrecise 3

Biological process: Thiamine biosynthesis
Effector: Thiamine pyrophosphate
Regulator family: RF00059
Regulog: TPP - Mycobacteriaceae
Regulator type: RNA regulatory element
Size: 7 genes in 3 operons
Method: comparative genomics reconstruction; positions are relative to the first gene's start codon

Regulated operons:
- thiO-thiS-thiG. Element: TGATGGCCGACACGG... at -105 (score 43.7). Genes: thiO (Mjls_0535): Glycine oxidase ThiO (EC 1.4.3.19); thiS (Mjls_0536): Sulfur carrier protein ThiS; thiG (Mjls_0537): Thiazole biosynthesis protein ThiG.
- thiD. Element: CCACCGACCACGCGG... at -100 (score 54.1). Genes: thiD (Mjls_0554): Phosphomethylpyrimidine kinase (EC 2.7.4.7).
- ykoE-ykoD-ykoC. Element: CGATAACCCACGCGG... at -102 (score 53.3). Genes: ykoE (Mjls_5653): Substrate-specific component YkoE of thiamin-regulated ECF transporter for HydroxyMethylPyrimidine; ykoD (Mjls_5652): ATPase component YkoD of energizing module of thiamin-regulated ECF transporter for HydroxyMethylPyrimidine; ykoC (Mjls_5651): Transmembrane component YkoC of energizing module of thiamin-regulated ECF transporter for HydroxyMethylPyrimidine.
